Reaction: S-adenosyl-L-methionine:(2R)-2-hydroxy-4-(methylsulfanyl)butanoate S-methyltransferase
KEGG reaction R12666

## Equation
S-Adenosyl-L-methionine + (2R)-2-Hydroxy-4-(methylsulfanyl)butanoate <=> S-Adenosyl-L-homocysteine + (2R)-4-(Dimethylsulfaniumyl)-2-hydroxybutanoate

## Compounds
* S-Adenosyl-L-methionine (C00019, C15H22N6O5S)
* S-Adenosyl-L-homocysteine (C00021, C14H20N6O5S)
* (2R)-2-Hydroxy-4-(methylsulfanyl)butanoate (C22315, C5H10O3S)
* (2R)-4-(Dimethylsulfaniumyl)-2-hydroxybutanoate (C22316, C6H13O3S)

## Substrate-product pairs
* (2R)-2-Hydroxy-4-(methylsulfanyl)butanoate / (2R)-4-(Dimethylsulfaniumyl)-2-hydroxybutanoate (RC00347)

## Pathways
* Sulfur metabolism (map00920)
* Metabolic pathways (map01100)
* Microbial metabolism in diverse environments (map01120)

## Enzymes
* 2-hydroxy-4-(methylsulfanyl)butanoate S-methyltransferase (EC 2.1.1.373)

## Orthologs
* 2-hydroxy-4-(methylsulfanyl)butanoate S-methyltransferase (dsyB, K24666)
* MTHB methyltransferase / DMSHB decarboxylase (dsyGD, K28065)
